Organism: Saccharomyces cerevisiae S288C
Source: CYC2008 curated catalogue

Subunits:
ARC15
ARC18
ARC19
ARC35
ARC40
ARP2
ARP3

Method: Affinity Capture-Western,Co-purification
References: PMID 10377407

Complex: Arp2/3 protein complex